A drug

Properties:
* Formula: C19H30O2
* Exact mass: 290.2246
* Mol weight: 290.44

Efficacy:
* Anabolic, Androgen receptor agonist

Targets:
* NR3C4 (AR)

Class:
* Hormonal agent
* DG01590  Androgen receptor agonist
* DG01605  Anabolic steroid

The drug described above: Androstanolone (INN)
KEGG drug D07456
Also called: Stanolone; Andractim (TN)

Classification:
* Anatomical Therapeutic Chemical (ATC) classification > A ALIMENTARY TRACT AND METABOLISM > A14 ANABOLIC AGENTS FOR SYSTEMIC USE > A14A ANABOLIC STEROIDS > A14AA Androstan derivatives > A14AA01 Androstanolone
* Anatomical Therapeutic Chemical (ATC) classification > G GENITO URINARY SYSTEM AND SEX HORMONES > G03 SEX HORMONES AND MODULATORS OF THE GENITAL SYSTEM > G03B ANDROGENS > G03BB 5-androstanon (3) derivatives > G03BB02 Androstanolone
* Drug groups > Hormonal agent > DG01590  Androgen receptor agonist > DG01605  Anabolic steroid
* Target-based classification of drugs > Nuclear receptors > Estrogen like receptors > 3-Ketosteroid receptor > NR3C4 (AR)

Comment:
* Androstan derivative
* Same as: C03917
* ATC code: A14AA01 G03BB02

Cross-references:
* CAS: 521-18-6
* PubChem: 51091787
* PDB-CCD: DHT[PDBj]
* LigandBox: D07456
* NIKKAJI: J39.503J
